Drug: Japanese cedar pollen extract
KEGG drug D10536

[Efficacy]
Antiallergic

[Classification]
Anatomical Therapeutic Chemical (ATC) classification > V VARIOUS > V01 ALLERGENS > V01A ALLERGENS > V01AA Allergen extracts > V01AA05 Tree pollen
Therapeutic category of drugs in Japan > 4  Agents affecting cellular function > 44  Allergic agents > 449  Miscellaneous > 4490  Miscellaneous

[Comment]
Therapeutic category: 4490
ATC code: V01AA05
Product: D10536<JP>

[Cross-references]
PubChem: 254741498
